Caption: Molecular mechanism of gonadotoxicity from radiation and chemotherapy. Chemotherapeutic agents and radiation cause DNA alterations, mainly in DSBs, leading to cell death through apoptosis or the activation of repair pathways for cell survival: pATM, RAD51, or PARP1. If the repair pathways are insufficient, DNA damage triggers apoptosis via TAp63, PUMA, and NOXA, activating proteins such as BAX/BAK
Paper: Fertility Protection in Female Cancer Patients: From Molecular Mechanisms of Gonadotoxic Therapies to Pharmacotherapeutic Possibilities. Weronika Zajączkowska, et al. Int J Mol Sci. 2025 Aug;26(15). PMC12347271, F2
Pathway figure: Molecular mechanism of gonadotoxicity from radiation and chemotherapy
